19 reactions in ModelSEED biochemistry, ordered through shared intermediates.

1. acetyl-CoA:2-oxoglutarate C-acetyltransferase (thioester-hydrolysing, carboxymethyl forming) (rxn00202): CoA + H+ + Homocitrate <=> H2O + Acetyl-CoA + 2-Oxoglutarate. EC 2.3.3.14, 4.1.3.21; dG'0 8.3 +/- 0.7 kcal/mol (eQuilibrator)
2. R08331 (rxn11858): H2O + Acetyl-CoA + 2-Oxoadipate => CoA + H+ + (R)-(homo)2citrate. EC 4.1.3.-; dG'0 -9.3 +/- 0.5 kcal/mol (eQuilibrator)
3. R212-RXN.c (rxn10595): (R)-(homo)2citrate <=> H2O + cis-(homo)2aconitate. EC 4.2.1.114; dG'0 1.6 +/- 0.5 kcal/mol (eQuilibrator)
4. R213-RXN.c (rxn10468): H2O + cis-(homo)2aconitate <=> (-)threo-iso(homo)2citrate. EC 4.2.1.114; dG'0 0.2 +/- 0.5 kcal/mol (eQuilibrator)
5. (-)-threo-iso(homo)2-citrate:NAD+ oxidoreductase (decarboxylating) (rxn39886): NAD + (-)threo-iso(homo)2citrate <=> NADH + CO2 + 2-Oxopimelate
6. R08332 (rxn11859): H2O + Acetyl-CoA + 2-Oxopimelate <=> CoA + H+ + (R)-(homo)3citrate. EC 4.1.3.-; dG'0 -8.5 +/- 0.4 kcal/mol (eQuilibrator)
7. R216-RXN.c (rxn10596): (R)-(homo)3citrate <=> H2O + cis-(homo)3aconitate. EC 4.2.1.114; dG'0 1.6 +/- 0.5 kcal/mol (eQuilibrator)
8. R217-RXN.c (rxn10469): H2O + cis-(homo)3aconitate <=> (-)threo-iso(homo)3citrate. EC 4.2.1.114; dG'0 0.2 +/- 0.5 kcal/mol (eQuilibrator)
9. (-)-threo-iso(homo)3-citrate:NAD+ oxidoreductase (decarboxylating) (rxn39887): NAD + (-)threo-iso(homo)3citrate <=> NADH + CO2 + 2-Oxosuberate
10. R08328 (rxn11855): H+ + 2-Oxosuberate => CO2 + 7-oxoheptanoic acid
11. R225-RXN.c (rxn20684): 3 H+ + H2S + 7-oxoheptanoic acid <=> H2O + 7-mercaptoheptanoic acid
12. R08323 (rxn10425): ATP + L-Threonine + 7-mercaptoheptanoic acid <=> ADP + Phosphate + H+ + 7-mercaptoheptanoylthreonine
13. R08217 (rxn10475): ATP + 7-mercaptoheptanoylthreonine <=> ADP + H+ + HTP. EC 2.7.1.-; dG'0 -2.4 +/- 0.4 kcal/mol (eQuilibrator)
14. (1R,2S)-1-hydroxybutane-1,2,4-tricarboxylate:NAD+ oxidoreductase (decarboxylating) (rxn01419): NAD + Homoisocitrate <=> NADH + CO2 + 2-Oxoadipate. EC 1.1.1.286, 1.1.1.87
15. 2-Hydroxybutane-1,2,4-tricarboxylate hydro-lyase (rxn02466): Homocitrate <=> H2O + cis-Homoaconitate. EC 4.2.1.114; dG'0 1.6 +/- 0.5 kcal/mol (eQuilibrator)
16. Homoisocitrate hydro-lyase (rxn03034): Homoisocitrate <=> H2O + cis-Homoaconitate. EC 4.2.1.114, 4.2.1.36; dG'0 -0.4 +/- 0.8 kcal/mol (eQuilibrator)
17. 1-Hydroxypentane-1,2,5-tricarboxylate:NAD+ oxidoreductase (decarboxylating) (rxn11745): NAD + 1-Hydroxypentane-1,2,5-tricarboxylate <=> NADH + CO2 + 2-Oxopimelate. EC 1.1.1.-
18. 1-Hydroxyhexane-1,2,6-tricarboxylate:NAD+ oxidoreductase (decarboxylating) (rxn11746): NAD + 1-Hydroxyhexane-1,2,6-tricarboxylate <=> NADH + CO2 + 2-Oxosuberate. EC 1.1.1.-
19. unnamed reaction (rxn47224): H2S + 7-oxoheptanoic acid + Donor-H2 <=> H2O + 7-mercaptoheptanoic acid + Acceptor

These steps belong to the MetaCyc pathway coenzyme B biosynthesis.
Classes: Cofactor, Prosthetic Group, Electron Carrier, and Vitamin Biosynthesis